H3F3A: innate immunity interactions
Curated in InnateDB. Organism: Homo sapiens.

- EGR1 interacts with H3F3A (physical association; H3F3A dna). chromatin immunoprecipitation assay, prostate cancer cell line, PMID 19032775
- H3F3A physically interacts with CHUK (physical interaction). gst pull down, PMID 17643371
- PAK1 physically interacts with H3F3A (physical interaction). pull down, PMID 12151336